Pathway: UDP-N-acetyl-alpha-D-glucosamine biosynthesis
Organism: Burkholderia orbicola (strain AU 1054)

Class: Nucleotide-sugar biosynthesis

Sub-pathway: N-acetyl-alpha-D-glucosamine 1-phosphate from alpha-D-glucosamine 6-phosphate (route II)
Step 2 of 2: Bifunctional protein GlmU, gene glmU (Bcen_2367), UniProt Q1BSY8, EC 2.7.7.23, 2.3.1.157
  alpha-D-glucosamine 1-phosphate + acetyl-CoA = N-acetyl-alpha-D-glucosamine 1-phosphate + CoA + H(+) [RHEA:13725]
  N-acetyl-alpha-D-glucosamine 1-phosphate + UTP + H(+) = UDP-N-acetyl-alpha-D-glucosamine + diphosphate [RHEA:13509]
  Cofactors: Mg(2+)
  Location: Cytoplasm
  Evidence for the pathway: by sequence model

Sub-pathway: UDP-N-acetyl-alpha-D-glucosamine from N-acetyl-alpha-D-glucosamine 1-phosphate
Step 1 of 1: Bifunctional protein GlmU, gene glmU (Bcen_2367), UniProt Q1BSY8, EC 2.7.7.23, 2.3.1.157
  alpha-D-glucosamine 1-phosphate + acetyl-CoA = N-acetyl-alpha-D-glucosamine 1-phosphate + CoA + H(+) [RHEA:13725]
  N-acetyl-alpha-D-glucosamine 1-phosphate + UTP + H(+) = UDP-N-acetyl-alpha-D-glucosamine + diphosphate [RHEA:13509]
  Cofactors: Mg(2+)
  Location: Cytoplasm
  Evidence for the pathway: by sequence model
